Styrene degradation in Corynebacterium striatum
Subsystem of iCstrKCNa01FB23 (BioModels MODEL2304270005), a genome-scale metabolic model of Corynebacterium striatum. It holds 1 reaction and 1 gene.

1. Aldehyde dehydrogenase (phenylacetaldehyde, NAD), EC 1.2.1.5
   H2O + NAD+ + Phenylacetaldehyde <-> H+ + NADH + Phenylacetic acid  (cytosol)
   Genes: WP_086890509